# INPP5D
Type: protein
Organism: Homo sapiens
Identifier: Q92835
Protein name: Phosphatidylinositol 3,4,5-trisphosphate 5-phosphatase 1

Curated causal relations that act on it:
- ARRB2 (Beta-arrestin-2) up-regulates the activity of INPP5D by binding.
  Evidence (PMID 24817116; Homo sapiens): We identified a new adaptor beta-arrestin 2 that associates with phosphorylated TIGIT and mediates recruitment of inositol phosphatase SHIP1 through the ITT-like motif (Fig. 7). Finally, SHIP1 impairs TRAF6 autoubiquitination to abolish NF-kappaB activation, leading to inhibition of IFN- gamma production in NK cells.
- GRB2 (Growth factor receptor-bound protein 2) up-regulates the activity of INPP5D by binding.
  Evidence (PMID 32323266; Homo sapiens, B-lymphocyte): An adaptor protein Dok-3 mediates the suppressive function of LYN. The Dok-3 phosphorylated by LYN upon BCR stimulation forms a complex with GRB2, which allows it to enter into the signalosome and associate with activation of SHIP protein. This translocation facilitates the efficient inhibition of PLCc2 and SYK from activation, subsequently resulting in the suppression of downstream Ca2+ signaling.
- SHC1 (SHC-transforming protein 1) up-regulates INPP5D by binding.
  Evidence (PMID 10207047; Homo sapiens, B-lymphocyte): The results indicate that ship, shc, and grb2 form a ternary complex in stimulated b cells, with grb2 stabilizing the interaction between shc and ship. The interactions between shc, grb2, and ship are therefore analogous to the interactions between shc, grb2, and sos. Shc and grb2 may help to localize ship to the cell membrane, regulating ship's inhibitory function following bcr stimulation.
- LYN (Tyrosine-protein kinase Lyn) up-regulates the activity of INPP5D by phosphorylation.
  Evidence (PMID 27206658; Homo sapiens): In this line, Lyn has been demonstrated to tyrosine-phosphorylate and activate SHIP1, thereby constituting a negative feedback control of PI3K-mediated signals.
- miR-155 (microRNA) represses the expression of INPP5D by post transcriptional regulation.
  Evidence (PMID 24708856; Homo sapiens): We found overexpression of miR-155 led to increase in cJUN, FOS and TRIB2, and decrease in MEIS1, GFI1, cMYC and JARID2.